MNXR105725: Y+LAT2 Utilized transport

Reaction: L-proline (MNXM114) [side 1] + Na(+) (MNXM27) [side 2] + L-cysteine (MNXM738068) [side 2] = L-proline (MNXM114) [side 2] + Na(+) (MNXM27) [side 1] + L-cysteine (MNXM738068) [side 1]
Mass and charge balanced. Transport between compartments.

The same reaction in each source database:
- BiGG r1801 (Y+LAT2 Utilized transport): L-Cysteine [cytosol] + Sodium [cytosol] + L-Proline [extracellular] = L-Proline [cytosol] + L-Cysteine [extracellular] + Sodium [extracellular]
- VMH r1801: Sodium [extracellular] + L-cysteine [extracellular] + L-proline [cytosol] => Sodium [cytosol] + L-cysteine [cytosol] + L-proline [extracellular]
